7-hydroxy-N-(1-((4-(3-hydroxyphenyl)-3,4-dimethylpiperidin-1-yl)methyl)-2-methylbutyl)-1,2,3,4-tetrahydroisoquinoline-3-carboxamide dihydrochloride
Rattus norvegicus, Comparative Toxicogenomics Database, MeSH C551454

7-hydroxy-N-(1-((4-(3-hydroxyphenyl)-3,4-dimethylpiperidin-1-yl)methyl)-2-methylbutyl)-1,2,3,4-tetrahydroisoquinoline-3-carboxamide dihydrochloride results in decreased activity of protein:
- Oprk1 (PMID 20372878)
